One subsystem of iYS1720, a genome-scale metabolic model of Salmonella pan-reactome: 537 reactions and 296 genes (part 1 of 5).

1. CDP abequose synthase
   CDP-4-dehydro-3-6-dideoxy-D-glucose + H+ + NADPH => CDP-abequose + NADP+  (cytosol)
   Genes: Abe or RfbJ

2. Abequosyltransferase acrmn(a1-3)abe
   CDP-abequose + Cytoplasmic O antigen group O:8 partial repeat unit (4) on undecaprenyl diphosphate carrier => CDP + Periplasmic O antigen group O:8 repeat unit on undecaprenyl diphosphate carrier  (cytosol)
   Genes: WbaR

3. O antigen group O:8 flippase
   Periplasmic O antigen group O:8 repeat unit on undecaprenyl diphosphate carrier [cytosol] => Periplasmic O antigen group O:8 repeat unit on undecaprenyl diphosphate carrier [periplasm]
   Genes: Wzx

4. O-antigen group O:8 polymerase yielding a very long O antigen chain length (100 repeat units)
   100 Periplasmic O antigen group O:8 repeat unit on undecaprenyl diphosphate carrier => Periplasmic O antigen group O:8 polysaccharide with a very long chain length (100 repeat units) + 99 Undecaprenyl diphosphate  (periplasm)
   Genes: Wzy and FepE

5. Very long O-antigen consisting of 100 repeat units group O:8 to lipopolysaccharide ligase
   Periplasmic O antigen group O:8 polysaccharide with a very long chain length (100 repeat units) + Core oligosaccharide lipid A => Periplasmic lipopolysaccharide group O:8 with a very long O antigen polysaccharide + H+ + Undecaprenyl diphosphate  (periplasm)
   Genes: RfaL

6. Lipopolysaccharide with very long O-antigen consisting of 100 repeat units group O:8 lpt translocase via ATP binding cassette
   Periplasmic lipopolysaccharide group O:8 with a very long O antigen polysaccharide [periplasm] => Periplasmic lipopolysaccharide group O:8 with a very long O antigen polysaccharide [extracellular space]
   Genes: STM3317 and STM3318 and STM3319 and STM4479 and STM4480

7. O-antigen group O:8 polymerase yielding a short O antigen length (15 repeat units)
   5 Periplasmic O antigen group O:8 repeat unit on undecaprenyl diphosphate carrier => Periplasmic O antigen group O:8 polysaccharide with a short chain length (15 repeat units) + 4 Undecaprenyl diphosphate  (periplasm)
   Genes: Wzy and SRR1753758_07505

8. Short O-antigen polysaccharide consisting of 15 repeat units group O:8 to lipopolysaccharide ligase
   Periplasmic O antigen group O:8 polysaccharide with a short chain length (15 repeat units) + Core oligosaccharide lipid A => Extracellular lipopolysaccharide group O:8 with a short O antigen polysaccharide + H+ + Undecaprenyl diphosphate  (periplasm)
   Genes: RfaL

9. Lipopolysaccharide with a short O-antigen consisting of 15 repeat units group O:8 lpt translocase via ATP binding cassette
   Extracellular lipopolysaccharide group O:8 with a short O antigen polysaccharide [periplasm] => Extracellular lipopolysaccharide group O:8 with a short O antigen polysaccharide [extracellular space]
   Genes: STM3317 and STM3318 and STM3319 and STM4479 and STM4480

10. O-antigen group O:8 polymerase yielding a long O antigen chain length (25 repeat units)
   25 Periplasmic O antigen group O:8 repeat unit on undecaprenyl diphosphate carrier => Periplasmic O antigen group O:8 polysaccharide with a long chain length (25 repeat units) + 24 Undecaprenyl diphosphate  (periplasm)
   Genes: Wzy and WzzB

11. Long O-antigen consisting of 25 repeat units group O:8 to lipopolysaccharide ligase
   Periplasmic O antigen group O:8 polysaccharide with a long chain length (25 repeat units) + Core oligosaccharide lipid A => Extracellular lipopolysaccharide group O:8 with a long O antigen polysaccharide + H+ + Undecaprenyl diphosphate  (periplasm)
   Genes: RfaL

12. Lipopolysaccharide with long O-antigen consisting of 25 repeat units group O:8 lpt translocase via ATP binding cassette
   Extracellular lipopolysaccharide group O:8 with a long O antigen polysaccharide [periplasm] => Extracellular lipopolysaccharide group O:8 with a long O antigen polysaccharide [extracellular space]
   Genes: STM3317 and STM3318 and STM3319 and STM4479 and STM4480

13. Abequosyltransferase man(a1-3)abe
   CDP-abequose + Periplasmic O antigen group O:1 3 19 repeat unit on undecaprenyl diphosphate carrier => CDP + H+ + Periplasmic O antigen group O:XX repeat unit on undecaprenyl diphosphate carrier  (cytosol)
   Genes: RfbV

14. O antigen group O:4 flippase
   Periplasmic O antigen group O:XX repeat unit on undecaprenyl diphosphate carrier [cytosol] => Periplasmic O antigen group O:XX repeat unit on undecaprenyl diphosphate carrier [periplasm]
   Genes: RfbX

15. O-antigen group O:4 polymerase yielding a very long O antigen chain length (100 repeat units)
   100 Periplasmic O antigen group O:XX repeat unit on undecaprenyl diphosphate carrier => Periplasmic O antigen group O:XX polysaccharide with a very long chain length (100 repeat units) + 99 Undecaprenyl diphosphate  (periplasm)
   Genes: (FepE or Rfc) and FepE

16. Very long O-antigen consisting of 100 repeat units group O:4 to lipopolysaccharide ligase
   Periplasmic O antigen group O:XX polysaccharide with a very long chain length (100 repeat units) + Core oligosaccharide lipid A => Periplasmic lipopolysaccharide group O:XX with a very long O antigen polysaccharide + H+ + Undecaprenyl diphosphate  (periplasm)
   Genes: RfaL

17. Lipopolysaccharide with very long O-antigen consisting of 100 repeat units group O:4 lpt translocase via ATP binding cassette
   Periplasmic lipopolysaccharide group O:XX with a very long O antigen polysaccharide [periplasm] => Periplasmic lipopolysaccharide group O:XX with a very long O antigen polysaccharide [extracellular space]
   Genes: STM3317 and STM3318 and STM3319 and STM4479 and STM4480

18. O-antigen group O:4 polymerase yielding a short O antigen length (15 repeat units)
   5 Periplasmic O antigen group O:XX repeat unit on undecaprenyl diphosphate carrier => Periplasmic O antigen group O:XX polysaccharide with a short chain length (15 repeat units) + 4 Undecaprenyl diphosphate  (periplasm)
   Genes: (STM2208 or Rfc) and SRR1753758_07505

19. Short O-antigen polysaccharide consisting of 15 repeat units group O:4 to lipopolysaccharide ligase
   Periplasmic O antigen group O:XX polysaccharide with a short chain length (15 repeat units) + Core oligosaccharide lipid A => Extracellular lipopolysaccharide group O:XX with a short O antigen polysaccharide + H+ + Undecaprenyl diphosphate  (periplasm)
   Genes: RfaL

20. Lipopolysaccharide with a short O-antigen consisting of 15 repeat units group O:4 lpt translocase via ATP binding cassette
   Extracellular lipopolysaccharide group O:XX with a short O antigen polysaccharide [periplasm] => Extracellular lipopolysaccharide group O:XX with a short O antigen polysaccharide [extracellular space]
   Genes: STM3317 and STM3318 and STM3319 and STM4479 and STM4480

21. O-antigen group O:4 polymerase yielding a long O antigen chain length (25 repeat units)
   25 Periplasmic O antigen group O:XX repeat unit on undecaprenyl diphosphate carrier => Periplasmic O antigen group O:XX polysaccharide with a long chain length (25 repeat units) + 24 Undecaprenyl diphosphate  (periplasm)
   Genes: (WzzB or Rfc) and WzzB

22. Long O-antigen consisting of 25 repeat units group O:4 to lipopolysaccharide ligase
   Periplasmic O antigen group O:XX polysaccharide with a long chain length (25 repeat units) + Core oligosaccharide lipid A => Periplasmic lipopolysaccharide group O:XX with a long O antigen polysaccharide + H+ + Undecaprenyl diphosphate  (periplasm)
   Genes: RfaL

23. Lipopolysaccharide with long O-antigen consisting of 25 repeat units group O:4 lpt translocase via ATP binding cassette
   Periplasmic lipopolysaccharide group O:XX with a long O antigen polysaccharide [periplasm] => Periplasmic lipopolysaccharide group O:XX with a long O antigen polysaccharide [extracellular space]
   Genes: STM3317 and STM3318 and STM3319 and STM4479 and STM4480

24. GDP-L-fucose synthase, EC 1.1.1.271
   GDP-4-dehydro-6-deoxy-D-mannose + H+ + NADPH => GDP-L-fucose + NADP+  (cytosol)
   Genes: AFW04699_AT1 or ABP35573_AT1

25. Lumped glycosyltransferase reactions: acetyl-glucosamine transferase, fucose transferase, galactose transferase
   GDP-L-fucose + UDP-N-acetyl-D-galactosamine + UDPgalactose + Undecaprenyl diphospho N-acetyl-glucosamine => GDP + Periplasmic O antigen group O:13 repeat unit on undecaprenyl diphosphate carrier + 2 UDP  (cytosol)
   Genes: ABP35571_AT1 or ABP35579_AT1 or ABP35580_AT1

26. O antigen group O:13 flippase
   Periplasmic O antigen group O:13 repeat unit on undecaprenyl diphosphate carrier [cytosol] => Periplasmic O antigen group O:13 repeat unit on undecaprenyl diphosphate carrier [periplasm]
   Genes: ABP35577_AT1

27. O-antigen group O:13 polymerase yielding a very long O antigen chain length (100 repeat units)
   100 Periplasmic O antigen group O:13 repeat unit on undecaprenyl diphosphate carrier => Periplasmic O antigen group O:13 polysaccharide with a very long chain length (100 repeat units) + 99 Undecaprenyl diphosphate  (periplasm)
   Genes: ABP35578_AT1 and FepE

28. Very long O-antigen consisting of 100 repeat units group O:13 to lipopolysaccharide ligase
   Periplasmic O antigen group O:13 polysaccharide with a very long chain length (100 repeat units) + Core oligosaccharide lipid A => Extracellular lipopolysaccharide group O:13 with a very long O antigen polysaccharide + H+ + Undecaprenyl diphosphate  (periplasm)
   Genes: RfaL

29. Lipopolysaccharide with very long O-antigen consisting of 100 repeat units group O:13 lpt translocase via ATP binding cassette
   Extracellular lipopolysaccharide group O:13 with a very long O antigen polysaccharide [periplasm] => Extracellular lipopolysaccharide group O:13 with a very long O antigen polysaccharide [extracellular space]
   Genes: STM3317 and STM3318 and STM3319 and STM4479 and STM4480

30. O-antigen group O:13 polymerase yielding a short O antigen length (15 repeat units)
   5 Periplasmic O antigen group O:13 repeat unit on undecaprenyl diphosphate carrier => Periplasmic O antigen group O:13 polysaccharide with a short chain length (15 repeat units) + 4 Undecaprenyl diphosphate  (periplasm)
   Genes: ABP35578_AT1 and SRR1753758_07505

31. Short O-antigen polysaccharide consisting of 15 repeat units group O:13 to lipopolysaccharide ligase
   Periplasmic O antigen group O:13 polysaccharide with a short chain length (15 repeat units) + Core oligosaccharide lipid A => Periplasmic lipopolysaccharide group O:13 with a short O antigen polysaccharide + H+ + Undecaprenyl diphosphate  (periplasm)
   Genes: RfaL

32. Lipopolysaccharide with a short O-antigen consisting of 15 repeat units group O:13 lpt translocase via ATP binding cassette
   Periplasmic lipopolysaccharide group O:13 with a short O antigen polysaccharide [periplasm] => Periplasmic lipopolysaccharide group O:13 with a short O antigen polysaccharide [extracellular space]
   Genes: STM3317 and STM3318 and STM3319 and STM4479 and STM4480

33. O-antigen group O:30 polymerase yielding a long O antigen chain length (25 repeat units)
   25 Periplasmic O antigen group O:13 repeat unit on undecaprenyl diphosphate carrier => Periplasmic O antigen group O:30 polysaccharide with a long chain length (25 repeat units + 24 Undecaprenyl diphosphate  (periplasm)
   Genes: SRR1753686_04620 and WzzB

34. Long O-antigen group O:30 ligase
   Periplasmic O antigen group O:30 polysaccharide with a long chain length (25 repeat units + Core oligosaccharide lipid A => Extracellular lipopolysaccharide group O:30 with a long O antigen polysaccharide + H+ + Undecaprenyl diphosphate  (periplasm)
   Genes: RfaL

35. Long O-antigen group O:30 periplasmic translocase via ABC transporter
   Extracellular lipopolysaccharide group O:30 with a long O antigen polysaccharide [periplasm] => Extracellular lipopolysaccharide group O:30 with a long O antigen polysaccharide [extracellular space]
   Genes: STM3317 and STM3318 and STM3319 and STM4479 and STM4480

36. O-antigen group O:13 polymerase yielding a long O antigen chain length (25 repeat units)
   25 Periplasmic O antigen group O:13 repeat unit on undecaprenyl diphosphate carrier => Periplasmic O antigen group O:13 polysaccharide with a long chain length (25 repeat units) + 24 Undecaprenyl diphosphate  (periplasm)
   Genes: ABP35578_AT1 and WzzB

37. Long O-antigen consisting of 25 repeat units group O:13 to lipopolysaccharide ligase
   Periplasmic O antigen group O:13 polysaccharide with a long chain length (25 repeat units) + Core oligosaccharide lipid A => Extracellular lipopolysaccharide group O:13 with a long O antigen polysaccharide + H+ + Undecaprenyl diphosphate  (periplasm)
   Genes: RfaL

38. Lipopolysaccharide with long O-antigen consisting of 25 repeat units group O:13 lpt translocase via ATP binding cassette
   Extracellular lipopolysaccharide group O:13 with a long O antigen polysaccharide [periplasm] => Extracellular lipopolysaccharide group O:13 with a long O antigen polysaccharide [extracellular space]
   Genes: STM3317 and STM3318 and STM3319 and STM4479 and STM4480

39. Lumped glycosyltransferase reactions: mannosyltransferase, fucosyltransferase, acetyl-galactosamine transferase
   2 GDP-L-fucose + GDP-D-mannose + N-acetyl-alpha-D-galactosaminyl-diphospho-ditrans,octacis-undecaprenol + UDP-N-acetyl-D-galactosamine => 3 GDP + Cytoplasmic O antigen group O:16 repeat unit on undecaprenyl diphosphate carrier + UDP  (cytosol)
   Genes: WdaL or WdaE or WdaF or WdaG

40. O antigen group O:16 flippase
   Cytoplasmic O antigen group O:16 repeat unit on undecaprenyl diphosphate carrier [cytosol] => Cytoplasmic O antigen group O:16 repeat unit on undecaprenyl diphosphate carrier [periplasm]
   Genes: Wzx

41. O-antigen group O:16 polymerase yielding a short O antigen length (15 repeat units)
   5 Cytoplasmic O antigen group O:16 repeat unit on undecaprenyl diphosphate carrier => Periplasmic O antigen group O:16 polysaccharide with a short chain length (15 repeat units) + 4 Undecaprenyl diphosphate  (periplasm)
   Genes: Wzy and SRR1753758_07505

42. Short O-antigen polysaccharide consisting of 15 repeat units group O:16 to lipopolysaccharide ligase
   Periplasmic O antigen group O:16 polysaccharide with a short chain length (15 repeat units) + Core oligosaccharide lipid A => Extracellular lipopolysaccharide group O:16 with a short O antigen polysaccharide + H+ + Undecaprenyl diphosphate  (periplasm)
   Genes: RfaL

43. Lipopolysaccharide with a short O-antigen consisting of 15 repeat units group O:16 lpt translocase via ATP binding cassette
   Extracellular lipopolysaccharide group O:16 with a short O antigen polysaccharide [periplasm] => Extracellular lipopolysaccharide group O:16 with a short O antigen polysaccharide [extracellular space]
   Genes: STM3317 and STM3318 and STM3319 and STM4479 and STM4480

44. O-antigen group O:16 polymerase yielding a very long O antigen chain length (100 repeat units)
   100 Cytoplasmic O antigen group O:16 repeat unit on undecaprenyl diphosphate carrier => Periplasmic O antigen group O:16 polysaccharide with a very long chain length (100 repeat units) + 99 Undecaprenyl diphosphate  (periplasm)
   Genes: Wzy and FepE

45. Very long O-antigen consisting of 100 repeat units group O:16 to lipopolysaccharide ligase
   Periplasmic O antigen group O:16 polysaccharide with a very long chain length (100 repeat units) + Core oligosaccharide lipid A => Extracellular lipopolysaccharide group O:16 with a very long O antigen polysaccharide + H+ + Undecaprenyl diphosphate  (periplasm)
   Genes: RfaL

46. Lipopolysaccharide with very long O-antigen consisting of 100 repeat units group O:16 lpt translocase via ATP binding cassette
   Extracellular lipopolysaccharide group O:16 with a very long O antigen polysaccharide [periplasm] => Extracellular lipopolysaccharide group O:16 with a very long O antigen polysaccharide [extracellular space]
   Genes: STM3317 and STM3318 and STM3319 and STM4479 and STM4480

47. O-antigen group O:16 polymerase yielding a long O antigen chain length (25 repeat units)
   25 Cytoplasmic O antigen group O:16 repeat unit on undecaprenyl diphosphate carrier => Periplasmic O antigen group O:16 polysaccharide with a long chain length (25 repeat units) + 24 Undecaprenyl diphosphate  (periplasm)
   Genes: Wzy and WzzB

48. Long O-antigen consisting of 25 repeat units group O:16 to lipopolysaccharide ligase
   Periplasmic O antigen group O:16 polysaccharide with a long chain length (25 repeat units) + Core oligosaccharide lipid A => Extracellular lipopolysaccharide group O:16 with a long O antigen polysaccharide + H+ + Undecaprenyl diphosphate  (periplasm)
   Genes: RfaL

49. Lipopolysaccharide with long O-antigen consisting of 25 repeat units group O:16 lpt translocase via ATP binding cassette
   Extracellular lipopolysaccharide group O:16 with a long O antigen polysaccharide [periplasm] => Extracellular lipopolysaccharide group O:16 with a long O antigen polysaccharide [extracellular space]
   Genes: STM3317 and STM3318 and STM3319 and STM4479 and STM4480

50. Lumped glycosyltransferase reactions group O:45: ribofuranosyltransferase, galactosyltransferase, glucosyltransferase, fucosyltransferase
   ADPribose + 2 GDP-L-fucose + UDPglucose + UDPgalactose + Undecaprenyl diphospho N-acetyl-glucosamine => ADP + DTDP + 2 GDP + Und-P-N-acetylglucosamine(beta1->3)galactose((alpha1->2)fucose)(beta1->4)ribose(alpha1->3)fucose(beta1->4)glucose + UDP  (cytosol)
   Genes: AFW04714_AT1 or AFW04717_AT1 or AFW04718_AT1 or AFW04720_AT1 or AFW04726_AT1

51. O antigen group O:45 fucose O acetylase
   Acetyl-CoA + Und-P-N-acetylglucosamine(beta1->3)galactose((alpha1->2)fucose)(beta1->4)ribose(alpha1->3)fucose(beta1->4)glucose => CoA + H+ + Cytoplasmic O antigen group O:45 repeat unit on undecaprenyl diphosphate carrier  (cytosol)
   Genes: AFW04715_AT1

52. O antigen group O:45 flippase
   Cytoplasmic O antigen group O:45 repeat unit on undecaprenyl diphosphate carrier [cytosol] => Cytoplasmic O antigen group O:45 repeat unit on undecaprenyl diphosphate carrier [periplasm]
   Genes: AFW04713_AT1

53. O-antigen group O:45 polymerase yielding a long O antigen chain length (25 repeat units)
   25 Cytoplasmic O antigen group O:45 repeat unit on undecaprenyl diphosphate carrier => Periplasmic O antigen group O:45 polysaccharide with a long chain length (25 repeat units) + 24 Undecaprenyl diphosphate  (periplasm)
   Genes: AFW04716_AT1 and WzzB

54. Long O-antigen consisting of 25 repeat units group O:45 to lipopolysaccharide ligase
   Periplasmic O antigen group O:45 polysaccharide with a long chain length (25 repeat units) + Core oligosaccharide lipid A => Periplasmic lipopolysaccharide group O:45 with a long O antigen polysaccharide + H+ + Undecaprenyl diphosphate  (periplasm)
   Genes: RfaL

55. Lipopolysaccharide with long O-antigen consisting of 25 repeat units group O:45 lpt translocase via ATP binding cassette
   Periplasmic lipopolysaccharide group O:45 with a long O antigen polysaccharide [periplasm] => Periplasmic lipopolysaccharide group O:45 with a long O antigen polysaccharide [extracellular space]
   Genes: STM3317 and STM3318 and STM3319 and STM4479 and STM4480

56. O-antigen group O:45 polymerase yielding a short O antigen length (15 repeat units)
   5 Cytoplasmic O antigen group O:45 repeat unit on undecaprenyl diphosphate carrier => Periplasmic O antigen group O:45 polysaccharide with a short chain length (15 repeat units) + 4 Undecaprenyl diphosphate  (periplasm)
   Genes: AFW04716_AT1 and SRR1753758_07505

57. Short O-antigen polysaccharide consisting of 15 repeat units group O:45 to lipopolysaccharide ligase
   Periplasmic O antigen group O:45 polysaccharide with a short chain length (15 repeat units) + Core oligosaccharide lipid A => Periplasmic lipopolysaccharide group O:45 with a short O antigen polysaccharide + H+ + Undecaprenyl diphosphate  (periplasm)
   Genes: RfaL

58. Lipopolysaccharide with a short O-antigen consisting of 15 repeat units group O:45 lpt translocase via ATP binding cassette
   Periplasmic lipopolysaccharide group O:45 with a short O antigen polysaccharide [periplasm] => Periplasmic lipopolysaccharide group O:45 with a short O antigen polysaccharide [extracellular space]
   Genes: STM3317 and STM3318 and STM3319 and STM4479 and STM4480

59. O-antigen group O:45 polymerase yielding a very long O antigen chain length (100 repeat units)
   100 Cytoplasmic O antigen group O:45 repeat unit on undecaprenyl diphosphate carrier => Periplasmic O antigen group O:45 polysaccharide with a very long chain length (100 repeat units) + 99 Undecaprenyl diphosphate  (periplasm)
   Genes: AFW04716_AT1 and FepE

60. Very long O-antigen consisting of 100 repeat units group O:45 to lipopolysaccharide ligase
   Periplasmic O antigen group O:45 polysaccharide with a very long chain length (100 repeat units) + Core oligosaccharide lipid A => Periplasmic lipopolysaccharide group O:45 with a very long O antigen polysaccharide + H+ + Undecaprenyl diphosphate  (periplasm)
   Genes: RfaL

61. Lipopolysaccharide with very long O-antigen consisting of 100 repeat units group O:45 lpt translocase via ATP binding cassette
   Periplasmic lipopolysaccharide group O:45 with a very long O antigen polysaccharide [periplasm] => Periplasmic lipopolysaccharide group O:45 with a very long O antigen polysaccharide [extracellular space]
   Genes: STM3317 and STM3318 and STM3319 and STM4479 and STM4480

62. Lumped glycosyltransferase reactions group O:43: fucosyltransferase, galactosyltransferase, acetyl-galactosyltransferase
   GDP-L-fucose + UDP-N-acetyl-D-galactosamine + 2 UDPgalactose + Undecaprenyl diphospho N-acetyl-glucosamine => GDP + Periplasmic O antigen group O:43 repeat unit on undecaprenyl diphosphate carrier + 3 UDP  (cytosol)
   Genes: AFW04794_AT1 or AFW04801_AT1 or AFW04803_AT1 or AFW04804_AT1

63. O antigen group O:43 flippase
   Periplasmic O antigen group O:43 repeat unit on undecaprenyl diphosphate carrier [cytosol] => Periplasmic O antigen group O:43 repeat unit on undecaprenyl diphosphate carrier [periplasm]
   Genes: AFW04800_AT1

64. O-antigen group O:43 polymerase yielding a short O antigen length (15 repeat units)
   5 Periplasmic O antigen group O:43 repeat unit on undecaprenyl diphosphate carrier => Periplasmic O antigen group O:43 polysaccharide with a short chain length (15 repeat units) + 4 Undecaprenyl diphosphate  (periplasm)
   Genes: AFW04802_AT1 and SRR1753758_07505

65. Short O-antigen polysaccharide consisting of 15 repeat units group O:43 to lipopolysaccharide ligase
   Periplasmic O antigen group O:43 polysaccharide with a short chain length (15 repeat units) + Core oligosaccharide lipid A => Periplasmic lipopolysaccharide group O:43 with a short O antigen polysaccharide + H+ + Undecaprenyl diphosphate  (periplasm)
   Genes: RfaL

66. Lipopolysaccharide with a short O-antigen consisting of 15 repeat units group O:43 lpt translocase via ATP binding cassette
   Periplasmic lipopolysaccharide group O:43 with a short O antigen polysaccharide [periplasm] => Periplasmic lipopolysaccharide group O:43 with a short O antigen polysaccharide [extracellular space]
   Genes: STM3317 and STM3318 and STM3319 and STM4479 and STM4480

67. O-antigen group O:43 polymerase yielding a very long O antigen chain length (100 repeat units)
   100 Periplasmic O antigen group O:43 repeat unit on undecaprenyl diphosphate carrier => Periplasmic O antigen group O:43 polysaccharide with a very long chain length (100 repeat units) + 99 Undecaprenyl diphosphate  (periplasm)
   Genes: AFW04802_AT1 and FepE

68. Very long O-antigen consisting of 100 repeat units group O:43 to lipopolysaccharide ligase
   Periplasmic O antigen group O:43 polysaccharide with a very long chain length (100 repeat units) + Core oligosaccharide lipid A => Periplasmic lipopolysaccharide group O:43 with a very long O antigen polysaccharide + H+ + Undecaprenyl diphosphate  (periplasm)
   Genes: RfaL

69. Lipopolysaccharide with very long O-antigen consisting of 100 repeat units group O:43 lpt translocase via ATP binding cassette
   Periplasmic lipopolysaccharide group O:43 with a very long O antigen polysaccharide [periplasm] => Periplasmic lipopolysaccharide group O:43 with a very long O antigen polysaccharide [extracellular space]
   Genes: STM3317 and STM3318 and STM3319 and STM4479 and STM4480

70. O-antigen group O:43 polymerase yielding a long O antigen chain length (25 repeat units)
   25 Periplasmic O antigen group O:43 repeat unit on undecaprenyl diphosphate carrier => Periplasmic O antigen group O:43 polysaccharide with a long chain length (25 repeat units) + 24 Undecaprenyl diphosphate  (periplasm)
   Genes: AFW04802_AT1 and WzzB

71. Long O-antigen consisting of 25 repeat units group O:43 to lipopolysaccharide ligase
   Periplasmic O antigen group O:43 polysaccharide with a long chain length (25 repeat units) + Core oligosaccharide lipid A => Periplasmic lipopolysaccharide group O:43 with a long O antigen polysaccharide + H+ + Undecaprenyl diphosphate  (periplasm)
   Genes: RfaL

72. Lipopolysaccharide with long O-antigen consisting of 25 repeat units group O:43 lpt translocase via ATP binding cassette
   Periplasmic lipopolysaccharide group O:43 with a long O antigen polysaccharide [periplasm] => Periplasmic lipopolysaccharide group O:43 with a long O antigen polysaccharide [extracellular space]
   Genes: STM3317 and STM3318 and STM3319 and STM4479 and STM4480

73. O antigen group O:30 repeat unit synthesis by glycosyltransferase reactions (lumped)
   GDP-N-acetyl-alpha-D-perosamine + GDP-L-fucose + Cytoplasmic O antigen group O:30 partial repeat unit (1) on undecaprenyl diphosphate carrier => 2 GDP + Periplasmic O antigen group O:30 repeat unit on undecaprenyl diphosphate carrier  (cytosol)
   Genes: Wzx and WbdP

74. O antigen group O:55 flippase
   Periplasmic O antigen group O:30 repeat unit on undecaprenyl diphosphate carrier [cytosol] => Periplasmic O antigen group O:30 repeat unit on undecaprenyl diphosphate carrier [periplasm]
   Genes: fig_1243602_3_peg_1906

75. O-antigen group O:55 polymerase yielding a long O antigen length (25 repeat units)
   25 Periplasmic O antigen group O:30 repeat unit on undecaprenyl diphosphate carrier => Periplasmic O antigen group O:55 polysaccharide with a long chain length (25 repeat units + 24 Undecaprenyl diphosphate  (periplasm)
   Genes: fig_1243602_3_peg_1909 and WzzB

76. Long O-antigen consisting of 25 repeat units group O:55 to lipopolysaccharide ligase
   Periplasmic O antigen group O:55 polysaccharide with a long chain length (25 repeat units + Core oligosaccharide lipid A => Periplasmic lipopolysaccharide group O:55 with a long O antigen polysaccharide + H+ + Undecaprenyl diphosphate  (periplasm)
   Genes: RfaL

77. O antigen group O:55 flippase
   Periplasmic O antigen group O:30 repeat unit on undecaprenyl diphosphate carrier [cytosol] <=> Periplasmic O antigen group O:30 repeat unit on undecaprenyl diphosphate carrier [periplasm]
   Genes: Wzy

78. O-antigen group O:55 polymerase yielding a short O antigen length (15 repeat units)
   5 Periplasmic O antigen group O:30 repeat unit on undecaprenyl diphosphate carrier => Periplasmic O antigen group O:55 polysaccharide with a short chain length (15 repeat units) + 4 Undecaprenyl diphosphate  (periplasm)
   Genes: fig_1243602_3_peg_1909 and SRR1753758_07505

79. Short O-antigen polysaccharide consisting of 15 repeat units group O:55 to lipopolysaccharide ligase
   Periplasmic O antigen group O:55 polysaccharide with a short chain length (15 repeat units) + Core oligosaccharide lipid A => Periplasmic lipopolysaccharide group O:55 with a short O antigen polysaccharide + H+ + Undecaprenyl diphosphate  (periplasm)
   Genes: RfaL

80. Lipopolysaccharide with long O-antigen consisting of 25 repeat units group O:55 lpt translocase via ATP binding cassette
   Periplasmic lipopolysaccharide group O:55 with a short O antigen polysaccharide [periplasm] => Periplasmic lipopolysaccharide group O:55 with a short O antigen polysaccharide [extracellular space]
   Genes: STM3317 and STM3318 and STM3319 and STM4479 and STM4480

81. O-antigen group O:30 polymerase yielding a very long O antigen chain length (100 repeat units)
   100 Periplasmic O antigen group O:30 repeat unit on undecaprenyl diphosphate carrier => Periplasmic O antigen group O:30 polysaccharide with a very long chain length (100 repeat units) + 99 Undecaprenyl diphosphate  (periplasm)
   Genes: SRR1753686_04620 and FepE

82. Very long O-antigen group O:30 ligase
   Periplasmic O antigen group O:30 polysaccharide with a very long chain length (100 repeat units) + Core oligosaccharide lipid A => Periplasmic lipopolysaccharide group O:30 with a very long O antigen polysaccharide + H+ + Undecaprenyl diphosphate  (periplasm)
   Genes: RfaL

83. Very long O-antigen group O:30 periplasmic translocase via ABC transporter
   Periplasmic lipopolysaccharide group O:30 with a very long O antigen polysaccharide [periplasm] => Periplasmic lipopolysaccharide group O:30 with a very long O antigen polysaccharide [extracellular space]
   Genes: STM3317 and STM3318 and STM3319 and STM4479 and STM4480

84. O-antigen group O:30 polymerase yielding a short O antigen length (15 repeat units)
   5 Periplasmic O antigen group O:30 repeat unit on undecaprenyl diphosphate carrier => Periplasmic O antigen group O:30 polysaccharide with a short chain length (15 repeat units) + 4 Undecaprenyl diphosphate  (periplasm)
   Genes: SRR1753686_04620 and SRR1753758_07505

85. Short O-antigen group O:30 ligase
   Periplasmic O antigen group O:30 polysaccharide with a short chain length (15 repeat units) + Core oligosaccharide lipid A => Extracellular lipopolysaccharide group O:30 with a short O antigen polysaccharide + H+ + Undecaprenyl diphosphate  (periplasm)
   Genes: RfaL

86. Short O-antigen group O:30 periplasmic translocase via ABC transporter
   Extracellular lipopolysaccharide group O:30 with a short O antigen polysaccharide [periplasm] => Extracellular lipopolysaccharide group O:30 with a short O antigen polysaccharide [extracellular space]
   Genes: STM3317 and STM3318 and STM3319 and STM4479 and STM4480

87. O-antigen group O:55 polymerase yielding a very long O antigen chain length (100 repeat units)
   100 Periplasmic O antigen group O:30 repeat unit on undecaprenyl diphosphate carrier => Periplasmic O antigen group O:55 polysaccharide with a very long chain length (100 repeat units) + 99 Undecaprenyl diphosphate  (periplasm)
   Genes: fig_1243602_3_peg_1909 and FepE

88. Very long O-antigen consisting of 100 repeat units group O:55 to lipopolysaccharide ligase
   Periplasmic O antigen group O:55 polysaccharide with a very long chain length (100 repeat units) + Core oligosaccharide lipid A => Periplasmic lipopolysaccharide group O:55 with a very long O antigen polysaccharide + H+ + Undecaprenyl diphosphate  (periplasm)
   Genes: RfaL

89. Lumped glycosyltransferase reactions group O:39: rhamnosyltransferase, tyvelose transferase, paratose transferase [...]
   GDP-L-fucose + GDP-D-mannose + N-acetyl-alpha-D-galactosaminyl-diphospho-ditrans,octacis-undecaprenol + UDP-N-acetyl-beta-L-quinovosamine => 2 GDP + Periplasmic O antigen group O:39 repeat unit on undecaprenyl diphosphate carrier + UDP  (cytosol)
   Genes: AFW04695_AT1 or AFW04697_AT1 or AFW04702_AT1

90. O antigen group O:39 flippase
   Periplasmic O antigen group O:39 repeat unit on undecaprenyl diphosphate carrier [cytosol] => Periplasmic O antigen group O:39 repeat unit on undecaprenyl diphosphate carrier [periplasm]
   Genes: AFW04694_AT1

91. O-antigen group O:39 polymerase yielding a very long O antigen chain length (100 repeat units)
   100 Periplasmic O antigen group O:39 repeat unit on undecaprenyl diphosphate carrier => Periplasmic O antigen group O:39 polysaccharide with a very long chain length (100 repeat units) + 99 Undecaprenyl diphosphate  (periplasm)
   Genes: AFW04696_AT1 and FepE

92. Very long O-antigen consisting of 100 repeat units group O:39 to lipopolysaccharide ligase
   Periplasmic O antigen group O:39 polysaccharide with a very long chain length (100 repeat units) + Core oligosaccharide lipid A => Periplasmic lipopolysaccharide group O:39 with a very long O antigen polysaccharide + H+ + Undecaprenyl diphosphate  (periplasm)
   Genes: RfaL

93. Lipopolysaccharide with very long O-antigen consisting of 100 repeat units group O:39 lpt translocase via ATP binding cassette
   Periplasmic lipopolysaccharide group O:39 with a very long O antigen polysaccharide [periplasm] => Periplasmic lipopolysaccharide group O:39 with a very long O antigen polysaccharide [extracellular space]
   Genes: STM3317 and STM3318 and STM3319 and STM4479 and STM4480

94. O-antigen group O:39 polymerase yielding a long O antigen chain length (25 repeat units)
   25 Periplasmic O antigen group O:39 repeat unit on undecaprenyl diphosphate carrier => Periplasmic O antigen group O:39 polysaccharide with a long chain length (25 repeat units) + 24 Undecaprenyl diphosphate  (periplasm)
   Genes: AFW04696_AT1 and WzzB

95. Long O-antigen consisting of 25 repeat units group O:39 to lipopolysaccharide ligase
   Periplasmic O antigen group O:39 polysaccharide with a long chain length (25 repeat units) + Core oligosaccharide lipid A => Periplasmic lipopolysaccharide group O:39 with a long O antigen polysaccharide + H+ + Undecaprenyl diphosphate  (periplasm)
   Genes: RfaL

96. Lipopolysaccharide with long O-antigen consisting of 25 repeat units group O:39 lpt translocase via ATP binding cassette
   Periplasmic lipopolysaccharide group O:39 with a long O antigen polysaccharide [periplasm] => Periplasmic lipopolysaccharide group O:39 with a long O antigen polysaccharide [extracellular space]
   Genes: STM3317 and STM3318 and STM3319 and STM4479 and STM4480

97. O-antigen group O:39 polymerase yielding a short O antigen length (15 repeat units)
   5 Periplasmic O antigen group O:39 repeat unit on undecaprenyl diphosphate carrier => Periplasmic O antigen group O:39 polysaccharide with a short chain length (15 repeat units) + 4 Undecaprenyl diphosphate  (periplasm)
   Genes: AFW04696_AT1 and SRR1753758_07505

98. Short O-antigen polysaccharide consisting of 15 repeat units group O:39 to lipopolysaccharide ligase
   Periplasmic O antigen group O:39 polysaccharide with a short chain length (15 repeat units) + Core oligosaccharide lipid A => Periplasmic lipopolysaccharide group O:39 with a short O antigen polysaccharide + H+ + Undecaprenyl diphosphate  (periplasm)
   Genes: RfaL

99. Lipopolysaccharide with a short O-antigen consisting of 15 repeat units group O:39 lpt translocase via ATP binding cassette
   Periplasmic lipopolysaccharide group O:39 with a short O antigen polysaccharide [periplasm] => Periplasmic lipopolysaccharide group O:39 with a short O antigen polysaccharide [extracellular space]
   Genes: STM3317 and STM3318 and STM3319 and STM4479 and STM4480

100. CDP-paratose synthase
   CDP-4-dehydro-3-6-dideoxy-D-glucose + H+ + NADPH => CDP-alpha-D-paratose + NADP+  (cytosol)
   Genes: Prt

101. CDP-paratose 2-epimerase
   CDP-alpha-D-paratose => CDP-alpha-D-tyvelose  (cytosol)
   Genes: Tyv

102. Tyvelosyltransferase man(a1-3)tyv
   CDP-alpha-D-tyvelose + Periplasmic O antigen group O:1 3 19 repeat unit on undecaprenyl diphosphate carrier => CDP + H+ + Undecaprenyl-diphosphate-galactose-(alpha 1->3)-rhamnose-(alpha 1->4)-mannose-(alpha1->3)-tyvelose  (cytosol)
   Genes: WbaV

103. O antigen flippase groups O:9, O9,46, O9,46,27 (D1-4)
   Undecaprenyl-diphosphate-galactose-(alpha 1->3)-rhamnose-(alpha 1->4)-mannose-(alpha1->3)-tyvelose [cytosol] => Undecaprenyl-diphosphate-galactose-(alpha 1->3)-rhamnose-(alpha 1->4)-mannose-(alpha1->3)-tyvelose [periplasm]
   Genes: Wzx

104. O-antigen group O:9 46 27 polymerase yielding a short O antigen length (15 repeat units)
   5 Undecaprenyl-diphosphate-galactose-(alpha 1->3)-rhamnose-(alpha 1->4)-mannose-(alpha1->3)-tyvelose => Periplasmic O antigen group O:9 46 27 polysaccharide with a short chain length (15 repeat units) + 4 Undecaprenyl diphosphate  (periplasm)
   Genes: AAC38177_AT1 and SRR1753758_07505

105. Short O-antigen polysaccharide consisting of 15 repeat units group O:9 46 27 to lipopolysaccharide ligase
   Periplasmic O antigen group O:9 46 27 polysaccharide with a short chain length (15 repeat units) + Core oligosaccharide lipid A => Periplasmic lipopolysaccharide group O:9 46 27 with a short O antigen polysaccharide + H+ + Undecaprenyl diphosphate  (periplasm)
   Genes: RfaL

106. Lipopolysaccharide with long O-antigen consisting of 25 repeat units group O:9 46 27 lpt translocase via ATP binding cassette
   Periplasmic lipopolysaccharide group O:9 46 27 with a short O antigen polysaccharide [periplasm] => Periplasmic lipopolysaccharide group O:9 46 27 with a short O antigen polysaccharide [extracellular space]
   Genes: STM3317 and STM3318 and STM3319 and STM4479 and STM4480

107. O-antigen group O:9 46 polymerase yielding a long O antigen chain length (25 repeat units)
   25 Undecaprenyl-diphosphate-galactose-(alpha 1->3)-rhamnose-(alpha 1->4)-mannose-(alpha1->3)-tyvelose => [Undecaprenyl-diphosphate-galactose-(alpha 1->3)-rhamnose-(alpha 1->4)-mannose-(alpha1->3)-tyvelose] 25 + 24 Undecaprenyl diphosphate  (periplasm)
   Genes: Wzy and WzzB

108. Long O-antigen consisting of 25 repeat units group O:9 46 to lipopolysaccharide ligase
   [Undecaprenyl-diphosphate-galactose-(alpha 1->3)-rhamnose-(alpha 1->4)-mannose-(alpha1->3)-tyvelose] 25 + Core oligosaccharide lipid A => Lipopolysaccharide O:9 46: Lipid A - [Undecaprenyl-diphosphate-galactose-(alpha 1->3)-rhamnose-(alpha 1->4)-mannose-(alpha1->3)-tyvelose] 25 + H+ + Undecaprenyl diphosphate  (periplasm)
   Genes: RfaL

Subsystem: Lipopolysaccharide biosynthesis